N-acetylneuraminate degradation in Bacteroides thetaiotaomicron (strain ATCC 29148 / DSM 2079 / JCM 5827 / CCUG 10774 / NCTC 10582 / VPI-5482 / E50)

Class: Amino-sugar metabolism

Sub-pathway: D-fructose 6-phosphate from N-acetylneuraminate
Step 5 of 5: Glucosamine-6-phosphate deaminase, gene nagB (BT_4127), UniProt Q8A094, EC 3.5.99.6
  alpha-D-glucosamine 6-phosphate + H2O = beta-D-fructose 6-phosphate + NH4(+) [RHEA:12172]
  Regulation: Allosterically activated by N-acetylglucosamine 6-phosphate (GlcNAc6P).
  Function: Catalyzes the reversible isomerization-deamination of glucosamine 6-phosphate (GlcN6P) to form fructose 6-phosphate (Fru6P) and ammonium ion.
